Psoralen <=> 5,8-Dihydroxypsoralen
KEGG reaction R12893

## Equation
Psoralen <=> 5,8-Dihydroxypsoralen

## Compounds
  Psoralen (C09305, C11H6O3)
  5,8-Dihydroxypsoralen (C22444, C11H6O5)

## Pathways
  Biosynthesis of various plant secondary metabolites (map00999)

## Comment
  unclear reaction

## References
  Zhao Y et al. Cloning, Functional Characterization, and Catalytic Mechanism of a Bergaptol O-Methyltransferase from Peucedanum praeruptorum Dunn. Front Plant Sci 7:722 (2016) PMID:27252733
